Organism: Mus musculus

Ligands in cell-cell communication lists:
1. Il18 (Interleukin-18): listed by Baccin 2020, Cain 2020, CellTalkDB, ConnectomeDB2025, Ding 2016, NicheNet v1, OmniPath ligrecextra, Skelly 2018, Yuzwa 2016; inferred from the human pair; stimulation; Interleukin; secreted ligand; curators' verdict: correct; PMID 15002164, 27147667, 15760905, 25500532, 9325300, 12096920, 25261253, 9792649, 11046021
2. IL37: listed by Yuzwa 2016

Receptor: Il18r1
Protein name: Interleukin-18 receptor 1